Biochemical pathwayLegend: This biochemical pathway shows the interrelationship of the Krebs cycle and the methylmalonate pathway as it relates to the metabolic block in this condition
Succinyl-CoA ligase deficiency: a mitochondrial hepatoencephalomyopathy. Johan L.K. Van Hove, et al. Pediatr Res. ;68(2):159-164. PMC2928220, F1

Automatic matches of the figure's words to Homo sapiens gene names (unchecked): MET, THRB, THRA, GJA1
